EGR1 (Homo sapiens): relations recorded in Comparative Toxicogenomics Database
Pathway Commons computed the links between genes from records about chemicals. Many just mean that two genes share a chemical or a treatment in the cited papers.

EGR1 catalyses a step that precedes the step catalysed by IL1B [PMID 12517959].
EGR1 changes the state of ATP5PF [PMID 12517959, 15949477]; BCL2 [PMID 12517959, 17136320]; BID [PMID 12517959, 19464277, 23660334]; CASP3 [PMID 12517959, 19464277, 21271225, 23660334, 26884717]; CXCL8 [PMID 29787794]; FGF2 [PMID 22198237]; FOS [PMID 29787794]; IL2 [PMID 12517959, 22429591]; IL6 [PMID 29787794]; JUN [PMID 29787794]; MMP2 [PMID 11929863, 12517959, 17561096]; MUC5AC [PMID 29787794]; PARP1 [PMID 12517959, 24100277]; PRNP [PMID 12517959, 19697239]; PTK2 [PMID 12517959, 16124896, 17888894, 19464277, 21271225, 22440610 and 3 more]; TP53 [PMID 12517959, 17136320, 22886373].
EGR1 controls consumption of ethanol [PMID 12517959].
EGR1 controls expression of ATF3 [PMID 16079301]; CDKN1A [PMID 12690110, 18316600, 23715767, 30286430]; CXCL8 [PMID 17707346, 29787794]; FGF2 [PMID 22198237]; GADD45A [PMID 27720869]; GDF15 [PMID 14662774, 15509713, 18801729, 24440808]; HSD11B2 [PMID 29486207, 29802914]; ICAM1 [PMID 32174113]; IL6 [PMID 29787794]; MAP1LC3B [PMID 20479004]; MUC5AC [PMID 29787794]; PPARG [PMID 18485432]; PTEN; RELA [PMID 29787794]; SLC3A2 [PMID 26621329]; SLC7A5 [PMID 26621329]; THBS1 [PMID 16227405, 18757417]; TJP1 [PMID 22561171].
EGR1 controls production of reactive oxygen species [PMID 12517959].
EGR1 has its expression controlled by AGT; ARAF [PMID 25645941]; ATF3 [PMID 30286430]; BRAF [PMID 25645941]; CXCR3; EGF [PMID 24758408]; ELK1 [PMID 2072895, 2109185, 2189103, 3127059, 3672127, 7624335 and 20 more]; ESR2 [PMID 19059307]; GPER1 [PMID 19153601, 22552965]; IGF1R [PMID 23094148]; MAPK1 [PMID 11150318, 11331872, 16858414, 17599376]; MAPK3 [PMID 11150318, 11331872, 16858414, 17599376]; NFKBIA [PMID 22561171]; NOG [PMID 27188386]; NQO1 [PMID 21034357]; NR1I2 [PMID 21127053]; PIN1 [PMID 20479004]; SUMO1 [PMID 24819975]; VEGFA.
EGR1 has its state changed by AQP7 [PMID 11972053, 32406909]; AQP9 [PMID 11972053, 19341753, 32406909]; AS3MT [PMID 28537708, 32406909]; CTSL [PMID 23968587, 32406909]; CYP2A6 [PMID 11376561, 18212800, 18757417, 22198237]; GSTO1 [PMID 16930657, 32406909]; IFNA1 [PMID 16568373, 18757417]; IFNA13 [PMID 16568373, 18757417]; IFNG [PMID 16568373, 18757417]; PNP [PMID 12928150, 19248796, 32406909]; SLCO1B1 [PMID 16479312, 32406909]; TNFSF10 [PMID 11750847, 18757417].
EGR1 is affected by (-)-citrinin [PMID 19361540]; (-)-demecolcine [PMID 23649840]; (-)-epigallocatechin 3-gallate [PMID 22079256, 32512070]; (S)-naringenin [PMID 36235125]; 1,10-phenanthroline [PMID 19502547]; 1-nitropyrene [PMID 21540303]; 17alpha-ethynylestradiol [PMID 12075121, 16174780, 16954407, 17351261, 18936297, 20170705 and 2 more]; 17beta-estradiol [PMID 1717835, 14664709, 15598610, 17404688, 17984146, 19153601 and 11 more]; 2,2',4,4'-Tetrabromodiphenyl ether [PMID 19095052, 31173147]; 2,2',5,5'-tetrachlorobiphenyl [PMID 36804509]; 2,3,7,8-tetrachlorodibenzodioxine [PMID 12377990, 15056799, 15342960, 16039398, 16443690, 16697128 and 15 more]; 2,6-dichloroindophenol [PMID 21034357]; 2-(2-amino-3-methoxyphenyl)chromen-4-one [PMID 12475986, 12482581, 12690110, 12706485, 15292961, 16079301 and 2 more]; 2-methylcholine [PMID 21179406]; 22-Hydroxycholesterol [PMID 19426978]; 5-aza-2'-deoxycytidine [PMID 21856257, 23300844]; 5-chloro-7-iodoquinolin-8-ol [PMID 19502547]; 5-fluorouracil [PMID 15205334, 16557594, 17039268, 18757417]; 8-Br-cAMP [PMID 22079614]; AH23848 [PMID 19407222]; Aflatoxin B2 alpha [PMID 30157460]; Arsenic [PMID 18039032, 28793237, 35490796]; Arsenic Trioxide [PMID 12749819, 15073043, 15688020, 20458559, 22521957, 22535156 and 4 more]; Aurin [PMID 25477506]; Ca ++ [PMID 12517959].
EGR1 is affected by Copper [PMID 20971185, 24403277, 24690739]; D-penicillamine [PMID 19575532, 22843330]; DDT [PMID 25014179]; Delta(9)-tetrahydrocannabinol [PMID 7919180, 11553284, 12657697, 16039398, 21955143, 26504004 and 2 more]; Enterolactone [PMID 19167446]; Glucose [PMID 17178593, 19225232]; Glyphosate [PMID 17984146]; Licochalcone B [PMID 33647349]; MeIQx [PMID 20816883]; N(alpha)-methyl-L-tryptophan [PMID 31054353]; N-Nitrosopyrrolidine [PMID 32234424]; N-acetyl-L-cysteine [PMID 18804340]; N-methyl-4-phenylpyridinium [PMID 17475336, 25234470, 28801915]; N-nitrosodiethylamine [PMID 17854601, 19638242, 21527772, 24535843]; NS-398 [PMID 11595463]; Nicotine [PMID 17456735, 22198237, 29486207, 31622651]; PhIP [PMID 20816883]; Platelet Activating Factor [PMID 16386258]; Resveratrol [PMID 12482581, 12690110, 12706485, 16081268, 16280599, 20878097 and 2 more]; S-Adenosyl-L-methionine [PMID 35490796]; SB 203580 [PMID 12482581, 18757417]; Silver [PMID 24462830, 26014281, 26551752, 28959546]; Triton X-100 [PMID 25377654]; U0126 [PMID 17599376, 18316600, 19361540, 22354777, 23874821]; Vincristine [PMID 12706485, 23649840].
EGR1 is affected by Vitamin E [PMID 19244175]; Zinc deficiency [PMID 10428039, 12107072, 18593933]; acetaldehyde [PMID 23416264]; acrolein [PMID 18515264, 20015449]; acrylamide [PMID 32763439, 36328537]; afimoxifene [PMID 19153601, 25645941]; aflatoxin B1 [PMID 19770486, 20106945, 21527772, 21641981, 25378103, 30157460 and 2 more]; all-trans-retinoic acid [PMID 16012519, 23724009, 24819975, 33167477]; alpha phellandrene [PMID 25075043]; amiodarone [PMID 19774075, 36586010]; anthra[1,9-cd]pyrazol-6(2H)-one [PMID 18316600]; antimycin A [PMID 33512557]; arachidonic acid [PMID 8764118, 16704987]; arsenite(3-) [PMID 23715767, 32406909]; artenimol [PMID 21547369]; azaspiracid [PMID 28939011]; azathioprine [PMID 22623647]; bazedoxifene [PMID 19914376]; benzene [PMID 21843810]; benzene-1,2,4-triol [PMID 24530881]; benzo[a]pyrene [PMID 15342960, 15808406, 19770486, 20624995, 21569818, 21632981 and 5 more]; benzo[a]pyrene diol epoxide I [PMID 19150397, 20018196, 26238291]; benzo[b]fluoranthene [PMID 26377693, 29787794]; betamethasone [PMID 23461915]; bis(2-ethylhexyl) phthalate [PMID 19850644, 29505797, 31163220].
EGR1 is affected by bisphenol A [PMID 12075121, 20170705, 22552965, 23019147, 25181051, 25461906 and 6 more]; bisphenol F [PMID 30951980, 33476716, 34774955]; bortezomib [PMID 20471514]; bromoacetate [PMID 19753638]; butan-1-ol [PMID 29432896]; butanal [PMID 26079696]; cadmium atom [PMID 16439709, 21694771, 24376830, 35301059, 36602393]; cadmium dichloride [PMID 24982889, 26314618]; caffeic acid [PMID 27720869]; calcitriol [PMID 21592394]; cannabidiol [PMID 26504004]; carbonyl cyanide p-trifluoromethoxyphenylhydrazone [PMID 16039398]; carrageenan [PMID 22561171]; chloropicrin [PMID 26352163, 28476498]; chromium(6+) [PMID 28472532, 30690063]; cinnamaldehyde [PMID 19000754]; cisplatin [PMID 21151649, 23300844, 27392435, 32040193, 33545341]; colforsin daropate hydrochloride [PMID 29802914]; copper(II) chloride [PMID 17211630]; copper(II) oxide [PMID 22077320]; copper(II) sulfate [PMID 19549813]; coumestrol [PMID 19167446]; crocidolite asbestos [PMID 18687144, 25351596, 25757056, 32123850]; curcumin [PMID 17198877, 17999991, 18316600]; cycloheximide [PMID 12690110].
EGR1 is affected by cyclophosphamide [PMID 21527772]; cyclosporin A [PMID 20106945, 21632981, 21865292, 25562108]; cylindrospermopsin [PMID 24921660]; deoxynivalenol [PMID 17707346, 18485432, 19360757, 30286430, 33890134]; diazinon [PMID 22964155]; diclofenac [PMID 15509713]; dicrotophos [PMID 28302478]; dieldrin [PMID 31068361]; diethylstilbestrol [PMID 16636312, 36621641]; dihydroxyacetone [PMID 32506039]; dimethylarsinic acid [PMID 23192986, 28793237]; dimethylarsinous acid [PMID 23876855]; dinophysistoxin 1 [PMID 28939011]; dioxygen [PMID 12468449, 17914565, 19502547, 22140445, 24236059]; disodium selenite [PMID 18175754, 20067779]; disulfiram [PMID 24690739]; divanadium pentaoxide [PMID 17459161]; donepezil hydrochloride [PMID 32174113]; dorsomorphin [PMID 27188386]; doxorubicin [PMID 15205334, 17330857]; endosulfan [PMID 26722802]; enniatin [PMID 30227181, 36016515]; entinostat [PMID 26272509]; ethanol [PMID 15234257, 16946407, 18427989, 29432896, 29802914, 31887396]; ethyl methanesulfonate [PMID 23649840].
EGR1 is affected by fenpyroximate [PMID 33512557]; flame retardant [PMID 26808241]; fluoranthene [PMID 15342960, 28329830, 29787794]; folic acid [PMID 35490796]; formaldehyde [PMID 20655997, 28937961]; gemcitabine [PMID 17039268]; genistein [PMID 12075121, 15257099, 22228119, 23019147, 26865667]; gold molecular entity [PMID 30096344]; hexadecanoic acid [PMID 32347412]; hydrogen peroxide [PMID 10625299, 12414654, 19786089, 20044591, 23410634, 32949572]; hydroxytyrosol [PMID 12482581]; imidazopyrazole [PMID 30388846]; indometacin [PMID 11595463, 15509713, 16227405]; irinotecan [PMID 15956246, 16280599, 20097248]; iron(2+) sulfate (anhydrous) [PMID 21540303]; isobutanol [PMID 29432896]; juglone [PMID 20479004]; leflunomide [PMID 28988120]; luteolin [PMID 19397994]; menadione [PMID 12414654, 20044591, 23410634]; methotrexate [PMID 24449571]; methyl methanesulfonate [PMID 21527772, 23649840]; methylarsonic acid [PMID 23192986]; methylisothiazolinone [PMID 31629900]; methylmercury chloride [PMID 23179753, 26272509, 27188386, 28001369].
EGR1 is affected by methylparaben [PMID 31745603]; methylselenol [PMID 19625696]; mitomycin C [PMID 12760830]; naphthoquinone [PMID 23811387]; nickel subsulfide [PMID 12760830]; nickel sulfate [PMID 16780908]; niclosamide [PMID 28284560, 36318118]; okadaic acid [PMID 28939011]; ozone [PMID 35430440]; p-chloromercuribenzoic acid [PMID 27188386]; paracetamol [PMID 11752693, 12540782, 12958197, 17202762, 20363829, 21420995 and 6 more]; paraquat [PMID 20883675]; pentanal [PMID 26079696]; perfluorooctane-1-sulfonic acid [PMID 17560707, 27153767]; perfluorooctanoic acid [PMID 17560707, 19162173, 25868421, 27153767, 27614199, 37302725]; phenanthrene [PMID 15342960]; phenethyl isothiocyanate [PMID 26678675]; phorbol 13-acetate 12-myristate [PMID 10693946, 10739673, 10779383, 10910055, 15920718, 19945525 and 3 more]; platycodin D [PMID 18804340]; polychlorobiphenyl [PMID 21334430]; potassium chromate [PMID 22079256]; potassium dichromate [PMID 18332044]; progesterone [PMID 17404688, 21795739, 23018184, 23461915]; pyrrolidine dithiocarbamate [PMID 12482581]; quartz [PMID 27917503].
EGR1 is affected by quercetin [PMID 15309432, 19798679, 21632981, 22174042, 25645941, 27514524 and 2 more]; raloxifene hydrochloride [PMID 19059307]; reactive oxygen species [PMID 23660334, 25800948]; rifampicin [PMID 21127053]; rigosertib [PMID 22351695]; rotenone [PMID 28374803, 29955902]; sanguinarine [PMID 23660334]; seliciclib [PMID 26621329]; silibinin [PMID 24440808]; silicon dioxide [PMID 19073995, 22300531, 23221170, 23806026, 23874821, 25351596 and 5 more]; sodium arsenite [PMID 9671412, 10910055, 12016162, 12377979, 12634122, 12760830 and 14 more]; sodium dichromate [PMID 12760830]; sodium dodecyl sulfate [PMID 25377654, 31734321]; styrene [PMID 24086524]; succimer [PMID 26378955]; sulindac sulfide [PMID 15509713, 16079301, 16227405, 17599376]; sulprostone [PMID 20335389]; sunitinib [PMID 31533062]; tamoxifen [PMID 19059307]; tebufenpyrad [PMID 33512557]; tert-butyl hydroperoxide [PMID 12414654, 18804290, 23410634]; testosterone [PMID 21592394]; thapsigargin [PMID 8764118, 21694771, 22378314]; thifluzamide [PMID 33512557]; tocopherol [PMID 15878867].
EGR1 is affected by triacsin C [PMID 16704987]; triadimefon [PMID 26705709]; trichostatin A [PMID 17330857, 18801729, 24935251]; troglitazone [PMID 12468449, 12475986, 15064713, 16079301, 19631733, 21461570 and 2 more]; tunicamycin [PMID 22378314, 29453283, 33545341]; tyrphostin AG 1478 [PMID 15292961]; urethane [PMID 28818685]; valproic acid [PMID 15901671, 17963808, 20546886, 23179753, 24383497, 24935251 and 9 more]; valsartan [PMID 19225232]; vecuronium bromide [PMID 29486207]; vorinostat [PMID 27188386]; zearalenone [PMID 36828454]; zidovudine [PMID 29910624]; zinc molecular entity [PMID 24035972]; zinc pyrithione [PMID 19809895]; zoledronic acid [PMID 20977926, 24714768].
EGR1 is in a complex with ATF3; CDKN1A; FGF2; G3BP1; GDF15; KLF4; THBS1.